Prrc2c (MGI:MGI:1913754)
Organism: Mus musculus
Type: Gene Ontology causal activity model

Annotated activities:
- Prrc2c acts causally upstream of or within hematopoietic progenitor cell differentiation [genetic interaction: PMID 24029230]